aspartate semialdehyde dehydrogenase (Aspartate-semialdehyde dehydrogenase, asd, UniProt P0A9Q9)

Organism: Escherichia coli K-12
EC: 1.2.1.11
Copies in the complex: 2

Reactions catalysed
L-Aspartyl-4-phosphate + NADPH + Hydrogen Ion => Phosphate + NADP + L-aspartic 4-semialdehyde

Function
Involved in aspartate-semialdehyde dehydrogenase activity. L-aspartate 4-semialdehyde + phosphate + NADP(+) = L-4-aspartyl phosphate + NADPH.